YTHDC1
Organism: Homo sapiens
Identifier: Q96MU7
Protein name: YTH domain-containing protein 1

Regulation collected from pathway and interaction resources:
ABL1 (Tyrosine-protein kinase ABL1) inhibits (majority of sources) or activates YTHDC1 [BioGRID, HPRD, PhosphoPoint, SIGNOR, SPIKE, SignaLink3; PMID 15175272, 20841568, 23331499]
CSK (Tyrosine-protein kinase CSK) activates YTHDC1 [SignaLink3; PMID 15175272, 23331499]
FYN (Tyrosine-protein kinase Fyn) acts on YTHDC1 [HPRD, PhosphoPoint; PMID 15175272]
SRC (Proto-oncogene tyrosine-protein kinase Src) acts on YTHDC1 [HPRD, PhosphoPoint; PMID 15175272]
TXK (Tyrosine-protein kinase TXK) acts on YTHDC1 [HPRD, PhosphoPoint; PMID 15175272]
AR (Androgen receptor) regulates transcription of YTHDC1 [HTRIdb; PMID 20610535]
Binding partners, no direction known: CLK2 [HINT, HuRI, IntAct; PMID 33961781, 25416956, 32296183]; DVL3 [HuRI, IntAct; PMID 25416956, 32296183]; EMD [HPRD, Lit-BM-17; PMID 12755701]; HNRNPK [HuRI, IntAct; PMID 25416956, 29892012]; KHDRBS1 [HPRD, Lit-BM-17; PMID 10564280]; KHDRBS2 [HINT, HPRD, HuRI, IntAct; PMID 34133714, 15345239, 25416956, 32296183]; KHDRBS3 [HPRD, HuRI, IntAct; PMID 11118435, 25416956, 32296183]; RBMY1F [HuRI, IntAct; PMID 25416956, 32296183]; SDCBP2 [HuRI, IntAct; PMID 25416956, 31515488, 32296183]; SRPK2 [HINT, IntAct, Lit-BM-17; PMID 23602568, 32707033, 33961781]; TRA2A [HINT, Lit-BM-17; PMID 33961781, 21988832, 26186194]; TRA2B [HPRD, HuRI, IntAct; PMID 9473574, 21988832, 32296183]

Intercellular roles and location: intracellular
SignaLink pathways: Receptor tyrosine kinase